Compound: Cephapirin
KEGG compound C06896

Properties
  Formula: C17H17N3O6S2
  Exact mass: 423.0559
  Mol weight: 423.47

Comment
  Same as: D07636

Cross-references
  CAS: 21593-23-7
  PubChem: 9113
  NIKKAJI: J11.255K
